Reaction: an [Equine arteritis virus RNA-directed RNA polymerase] + an [Equine arteritis virus helicase] + an [Equine arteritis virus non-structural protein 11] + an [Equine arteritis virus non-structural protein 12] = an [Equine arteritis virus replicase polyprotein 1a]
Not balanced or not checked.

The same reaction in each source database:
- ModelSEED: MONOMER-12960 = MONOMER-12965 + MONOMER-12966 + MONOMER-12967 + MONOMER-12968

Names: equine arterivirus serine peptidase; RXN-8706.c
EC numbers: 3.4.21.114 (equine arterivirus serine peptidase)
Source identifiers: ModelSEED rxn25086
MetaNetX MNXR177287
